Complex: BCL-XL complex
Organism: Mus musculus
Complex Portal accession: CPX-299
Also called: BCL-XL homodimer; BCL-XL dimer; Bcl2l1 homodimer
Assembly: Homodimer

Anti-apoptotic key regulator of the intrinsic apoptotic pathway, preventing activation of the cell death mediators BAX and BAK, one or both of which are required for the execution phase of apoptosis. Preventing the release of mitochondrial proteins. Normally cytosolic, binds to the membrane upon activation by caspase cleavage.

Properties: Homodimerization of the pro-survival protein Bcl-XL in the cytosol involves a C-terminal membrane-targeting alpha-helix from one monomer and a hydrophobic groove on the other monomer.

Gene Ontology: Bcl-2 family protein complex (GO:0097136); negative regulation of release of cytochrome c from mitochondria (GO:0090201); negative regulation of mitochondrial outer membrane permeabilization involved in apoptotic signaling pathway (GO:1901029)

Components:
1. Bcl2l1 (Bcl-2-like protein 1, UniProt Q64373-1), 2 copies

Evidence: biological system reconstruction evidence based on orthology evidence used in manual assertion (ECO:0005544)
References: PMID 14634621